# Proto-oncogene tyrosine-protein kinase Src (gene SRC, UniProt P12931, HMDBP01147, locus 20q12-q13); also called Proto-oncogene c-Src, p60-Src, pp60c-src

Organism: Homo sapiens
Type: enzyme
EC: 2.7.10.2
General function: Involved in protein kinase activity
Specific function: ATP + a [protein]-L-tyrosine = ADP + a [protein]-L-tyrosine phosphate
Domains: SH2 (PF00017), SH3_1 (PF00018), Pkinase_Tyr (PF07714)

## Associated metabolites
Adenosine triphosphate; ADP; Dasatinib (PMID 17429625, 17148760, 17155893, 16397263, 16230377, 11752352); Malonic acid (PMID 17139284, 17016423, 10592235); Oxalic acid (PMID 17139284, 17016423, 10592235); Citric acid (PMID 17139284, 17016423, 10592235); Epidermal growth factor

## Gene Ontology
Function: binding; protein kinase activity; protein tyrosine kinase activity; non-membrane spanning protein tyrosine kinase activity; adenyl ribonucleotide binding; nucleoside binding; purine nucleoside binding; kinase activity; transferase activity, transferring phosphorus-containing groups; transferase activity; adenyl nucleotide binding; atp binding; protein binding; catalytic activity
Process: metabolic process; protein amino acid phosphorylation; cellular metabolic process; phosphorylation; phosphate metabolic process; phosphorus metabolic process; signal transduction; regulation of cellular process; biological regulation; regulation of biological process

## References
PMID 15489334, PMID 18691976, PMID 19369195, PMID 18088087, PMID 11780052, PMID 18083107, PMID 19534553, PMID 11518702, PMID 10747847, PMID 12415108, PMID 17344846, PMID 17192257, PMID 3299057, PMID 2582238, PMID 2681803, PMID 2581127, PMID 1691439, PMID 9924018, PMID 10753943, PMID 11152665, PMID 12091389, PMID 15504032, PMID 15851033, PMID 16479011, PMID 17202804, PMID 17525734, PMID 20534535, PMID 9024657, PMID 9174343, PMID 7532003